Equation: 5-hydroxymethylfurfural + 3 O2 + 2 H2O = 2,5-dicarboxyfuran + 3 H2O2 + 2 H(+)
Left side:
- 5-hydroxymethylfurfural: CHEBI:412516; formula C6H6O3, charge 0; SMILES O=Cc1ccc(CO)o1
- 3 x O2 [dioxygen]: CHEBI:15379; formula O2, charge 0; SMILES O=O
- 2 x H2O [water]: CHEBI:15377; formula H2O, charge 0; SMILES O
Right side:
- 2,5-dicarboxyfuran [furan-2,5-dicarboxylate]: CHEBI:83389; formula C6H2O5, charge -2; SMILES O=C([O-])c1ccc(C(=O)[O-])o1
- 3 x H2O2 [hydrogen peroxide]: CHEBI:16240; formula H2O2, charge 0; SMILES OO
- 2 x H(+) [hydron]: CHEBI:15378; formula H, charge 1; SMILES [H+]
Reaction SMILES (left to right): [H]C(=O)C1=CC=C(CO)O1.O=O.O=O.O=O.[H]O[H].[H]O[H]>>O=C([O-])C1=CC=C(C(=O)[O-])O1.[H]OO[H].[H]OO[H].[H]OO[H].[H+].[H+]
Status: approved, chemically balanced.

Enzymes curated in Swiss-Prot (1 proteins, 1 organisms):
- Methylovorus sp. (strain MP688): MPQ_0130 (E4QP00; experimental; PMID:24271187, PMID:24802551)

Literature: PMID:24802551, PMID:24271187, PMID:20194784

Enzyme classification: EC 1.1.3.47, 5-(hydroxymethyl)furfural oxidase
Cross-references: MetaCyc RXN-15851; KEGG R10858
Comment: Multi-step reaction: RHEA:43504 and RHEA:43508 and RHEA:43512 and RHEA:43516 and RHEA:43520. Published in: "Structure-Based Enzyme Tailoring of 5-Hydroxymethylfurfural Oxidase" Willem P. Dijkman, Claudia Binda, Marco W. Fraaije, and Andrea Mattevi ACS Catalysis 2015 5 (3), 1833-1839 DOI: 10.1021/acscatal.5b00031
Rhea entry RHEA:32683.
